Regulon: PhoB regulon
Species: Thermotoga petrophila RKU-1
Database: RegPrecise 3
Biological process: Phosphate metabolism
Effector: Inorganic phosphate
Regulator family: OmpR
Regulator locus tag: Tpet_1512
Regulog: PhoB - Thermotogales
Regulator type: Transcription factor
Regulation mode: activator
Size: 7 genes in 1 operons
Method: comparative genomics reconstruction; positions are relative to the first gene's start codon

Regulated operons:
Operon pstS-pstC-pstA-pstB-phoU-phoB-phoR
  Site: CTTAACA-(3)-CTTAACA at -89 (score 7.7)
  pstS (Tpet_1507): Phosphate ABC transport system, substrate-binding protein
  pstC (Tpet_1508): Phosphate ABC transport system, permease protein 1
  pstA (Tpet_1509): Phosphate ABC transport system, permease protein 2
  pstB (Tpet_1510): Phosphate ABC transport system, ATP-binding protein
  phoU (Tpet_1511): Regulator of phosphate transport
  phoB (Tpet_1512): Phosphate starvation responsive two-component system, responsive regulator
  phoR (Tpet_1513): Phosphate starvation responsive two-component system, sensor kinase
